Relations of Homo sapiens RPL39P5 in Comparative Toxicogenomics Database, through Pathway Commons

RPL39P5 is affected by ivermectin [PMID 32959892]; perfluorooctane-1-sulfonic acid [PMID 24301089].